# TFCP2L1
Organism: Homo sapiens
Identifier: Q9NZI6
Protein name: Transcription factor CP2-like protein 1

Regulation collected from pathway and interaction resources:
1. CDK1 (Cyclin-dependent kinase 1) activates TFCP2L1 [PhosphoSite, REACH, SIGNOR, Sparser; PMID 31709755]
2. Phosphorylation at Thr177 by CDK1 [PhosphoSite, REACH, SIGNOR, Sparser; PMID 31709755]
3. Binding partners, no direction known: TFCP2L1 [HINT, HPRD; PMID 15471945]

Intercellular roles and location: intracellular